MNXR182643: Digalactosyldiacylglycerol synthase

Reaction: UDP (MNXM1102128) + 1-16:0-2-18:3-digalactosyldiacylglycerol (MNXM13869) + H(+) (MNXM1) = UDP-alpha-D-galactose (MNXM1104754) + 1-18:1-2-16:2-monogalactosyldiacylglycerol (MNXM7972)
Mass and charge balanced.
EC numbers: 2.4.1.241 (digalactosyldiacylglycerol synthase)

The same reaction in each source database:
- ModelSEED rxn38953 (Digalactosyldiacylglycerol synthase; RXN-1225.c.chlamyexp.CPD-8077_CPD-8164): UDP-galactose + 1-(9Z-octadecenoyl)-2-(7Z,10Z-hexadecadienoyl)-3-O-beta-D-galactosyl-sn-glycerol = UDP + 1-16:0-2-18:3-digalactosyldiacylglycerol
